MIER3: innate immunity interactions
Curated in InnateDB. Organism: Homo sapiens.

- MIER3 interacts with CREB1 (physical association; MIER3 dna). chromatin immunoprecipitation array, lymphocyte, chronic myeloid leukemia cell line, PMID 18160048